MNXR117579: AqTrmI

Reaction: 2 S-adenosyl-L-homocysteine (MNXM1102167) + N1-methyladenine57/N1-methyladenine58 in tRNA (MNXM19754) + 2 H(+) (MNXM1) = 2 S-adenosyl-L-methionine (MNXM1363767) + an adenine57/adenine58 in tRNA (MNXM15721)
Mass and charge balanced.
EC numbers: 2.1.1.219 (tRNA (adenine(57)-N(1)/adenine(58)-N(1))-methyltransferase)

The same reaction in each source database:
- MetaCyc RXN-12469: 2 S-adenosyl-L-methionine + an adenine57/adenine58 in tRNA => 2 S-adenosyl-L-homocysteine + N1-methyladenine57/N1-methyladenine58 in tRNA + 2 H+
- ModelSEED rxn22931 (AqTrmI; MtTrmI; PabTrmI; RXN-12469.c; S-adenosyl-L-methionine:tRNA (adenine57/adenine58-N1)-methyltransferase; TrmI; tRNA (adenine57-N1/adenine58-N1)-methyltransferase): 2 S-Adenosyl-L-methionine + Adenine57-Adenine58-tRNAs = 2 S-Adenosyl-homocysteine + 2 H+ + N1-MeAdenine57-MeAdenine58-tRNAs
